Automatic matches of the figure's words to Homo sapiens gene names (unchecked): GEM, S1PR2, BCL2, BAX
Automatic matches of the figure's words to Mus musculus gene names (unchecked): Gem, S1pr2, Bcl2, Bax

Caption: Increased expression of ABCA8 in PC cells fasilitates the efflux of TCA, one conjugated bile acid. Extracellular TCA activates the ERK signaling via the transmembrane receptor S1PR2. The activation of ERK signaling regulates the expressions of the apoptosis-related proteins BAX and BCL2, and then leads to the insensitivity of PC cells to the anticancer drug GEM. Either blockade of S1PR2 by JTE-013 or blockade of ERK signaling by SCH772984 can inhibit the ABCA8-mediated GEM resistance of PC cells.
Paper: ABCA8-mediated efflux of taurocholic acid contributes to gemcitabine insensitivity in human pancreatic cancer via the S1PR2-ERK pathway. Chunmei Yang, et al. Cell Death Discov. 2021;7:6. PMC7801517, F7
Pathway figure: ABCA8-mediated efflux of taurocholic acid contributes to gemcitabine insensitivity in human pancreatic cancer via the S1PR2-ERK pathway
